Adenosylcobalamin biosynthesis in Streptomyces coelicolor (strain ATCC BAA-471 / A3(2) / M145)

Class: Cofactor biosynthesis

Member: Cobalt transport protein CbiM, gene cbiM (SCO5961), UniProt O54190
  Location: Cell membrane; Multi-pass membrane protein
  Function: Part of the energy-coupling factor (ECF) transporter complex CbiMNOQ involved in cobalt import.
  Evidence for the pathway: by sequence model
Member: Cobalt transport protein CbiN, gene cbiN (SCO5960), UniProt O54189
  Location: Cell membrane; Multi-pass membrane protein
  Function: Part of the energy-coupling factor (ECF) transporter complex CbiMNOQ involved in cobalt import.
  Evidence for the pathway: by sequence model
Member: Cobyric acid synthase, gene cobQ (SCO1848), UniProt Q9RJ20
  Function: Catalyzes amidations at positions B, D, E, and G on adenosylcobyrinic A,C-diamide. NH(2) groups are provided by glutamine, and one molecule of ATP is hydrogenolyzed for each amidation.
  Evidence for the pathway: by sequence model

Sub-pathway: cob(II)yrinate a,c-diamide from precorrin-2 (aerobic route)
Step 9 of 10: Hydrogenobyrinate a,c-diamide synthase, gene cobB (SCO1852), UniProt Q9RJ16, EC 6.3.5.9
  hydrogenobyrinate + 2 L-glutamine + 2 ATP + 2 H2O = hydrogenobyrinate a,c-diamide + 2 L-glutamate + 2 ADP + 2 phosphate + 2 H(+) [RHEA:12544]
  Cofactors: Mg(2+)
  Function: Catalyzes the ATP-dependent amidation of the two carboxylate groups at positions a and c of hydrogenobyrinate, using either L-glutamine or ammonia as the nitrogen source.
  Evidence for the pathway: by sequence model
